MNXR159801: Nicotinate-nucleotide phospho-D-ribosyltransferase

Reaction: Dimethylbenzimidazole (MNXM1092894) + nicotinate beta-D-ribonucleotide (MNXM1108016) = N1-(5-Phospho-alpha-D-ribosyl)-5,6-dimethylbenzimidazole (MNXM1094101) + nicotinate (MNXM274)
Not balanced or not checked.
Compounds:
- Dimethylbenzimidazole (MNXM1092894; biggM:dmbzi)
- nicotinate beta-D-ribonucleotide (MNXM1108016; chebi:57502), C11H12NO9P, charge -2, SMILES O=C([O-])C1=CC=C[N+]([C@@H]2O[C@H](COP(=O)([O-])[O-])[C@@H](O)[C@H]2O)=C1
- N1-(5-Phospho-alpha-D-ribosyl)-5,6-dimethylbenzimidazole (MNXM1094101; biggM:rpdmbzi)
- nicotinate (MNXM274; chebi:32544), C6H4NO2, charge -1, SMILES O=C([O-])C1=CN=CC=C1

The same reaction in each source database:
- BiGG NPRT (Nicotinate-nucleotide phospho-D-ribosyltransferase): H+ + Nicotinate + N1-(5-Phospho-alpha-D-ribosyl)-5,6-dimethylbenzimidazole = Nicotinate D-ribonucleotide + Dimethylbenzimidazole
